Caption: Relationship between the energy expenditure traits (RMR, PAEE, PAL and TEE) PA, circulating TH concentrations and body composition. (A) Directed Acyclic Graph indicating possible confounders of the energy expenditure and thyroid hormone. In the current study, nutritional status and sex differences were not measured, as they might influence the individual variation of TH and energy expenditure; they are included in the diagram. Arrows represented a statistical association between the variables rather than a causal relationship. Green arrows indicate a direct pathway between the exposure and outcome variables. Pink arrows indicate uncertain directions (among the variables that are not included in the study and the outcome and exposure variables), while the black arrows show the association between adjusted variables and exposure and outcome. (B) Simplified diagram. Possible yet unobserved pathways are presented in dashed lines. Arrows represent a statistical association rather than a causal relationship. Arrows are annotated with the observed correlation coefficients
Paper: The associations between resting and total energy expenditure, physical activity, and thyroid hormone levels in adult females. S.A Sanduni Samudika De Alwis, et al. Front Physiol. 2026 Mar 31;17(NA). PMC13076169, F5
Pathway figure: Relationship between the energy expenditure traits (RMR, PAEE, PAL and TEE) PA, circulating TH concentrations and body composition
